EC 5.4.2.12: phosphoglycerate mutase (2,3-diphosphoglycerate-independent)

Reaction catalysed:
- (2R)-2-phosphoglycerate = (2R)-3-phosphoglycerate
Other names: 2,3-diphosphoglycerate-independent phosphoglycerate mutase; cofactor independent phosphoglycerate mutase; phosphoglycerate phosphomutase; phosphoglyceromutase
Comments:
- The enzymes from higher plants, algae, some fungi, nematodes, sponges, coelenterates, myriapods, arachnids, echinoderms, archaea and some bacteria (particularly Gram-positive) have maximum activity in the absence of 2,3-bisphospho-D-glycerate. cf. EC 5.4.2.11.
- The reaction involves a phosphotransferase reaction to serine followed by transfer back to the glycerate at the other position.
- Both metal ions are involved in the reaction.
- Formerly EC 2.7.5.3 and EC 5.4.2.1.
Class: Isomerases (EC 5.-.-.-) > Intramolecular transferases (EC 5.4.-.-) > Phosphotransferases (phosphomutases) (EC 5.4.2.-)
Rhea reactions: (2R)-2-phosphoglycerate = (2R)-3-phosphoglycerate (RHEA:15901)
Cofactors recorded on its proteins: Mn(2+) (281), Mg(2+) (6)
Pathways recorded on its proteins:
- Carbohydrate degradation; glycolysis; pyruvate from D-glyceraldehyde 3-phosphate (340)

Swiss-Prot proteins (341 in 330 organisms):
- Acaryochloris marina (strain MBIC 11017): gpmI (B0CA77)
- Acetivibrio thermocellus (strain ATCC 27405 / DSM 1237 / JCM 9322 / NBRC 103400 / NCIMB 10682 / NRRL B-4536 / VPI 7372) (Clostridium thermocellum): gpmI (A3DBQ2)
- Acholeplasma laidlawii (strain PG-8A): gpmI (A9NF91)
- Acinetobacter baylyi (strain ATCC 33305 / BD413 / ADP1): gpmI (Q6FFD5)
- Aeromonas salmonicida (strain A449): gpmI (A4ST23)
- Aeropyrum pernix (strain ATCC 700893 / DSM 11879 / JCM 9820 / NBRC 100138 / K1): apgM (Q9YBI2)
- Agrobacterium fabrum (strain C58 / ATCC 33970) (Agrobacterium tumefaciens (strain C58)): gpmI (Q8UAA5)
- Akkermansia muciniphila (strain ATCC BAA-835 / DSM 22959 / JCM 33894 / BCRC 81048 / CCUG 64013 / CIP 107961 / Muc): gpmI (B2UMU5)
- Aliarcobacter butzleri (strain RM4018) (Arcobacter butzleri): gpmI (A8EW05)
- Aliivibrio fischeri (strain ATCC 700601 / ES114) (Vibrio fischeri): gpmI (Q5E8E9)
- Aliivibrio fischeri (strain MJ11) (Vibrio fischeri): gpmI (B5FFX7)
- Anaplasma marginale (strain St. Maries): gpmI (Q5PAE9)
- Anaplasma phagocytophilum (strain HZ): gpmI (Q2GKV7)
- Antithamnion sp. (Red alga): gpmI (Q06464)
- Aquifex aeolicus (strain VF5): apgM (O66820)
- Arabidopsis thaliana (Mouse-ear cress): PGM1 (O04499), PGM2 (Q9M9K1)
- Archaeoglobus fulgidus (strain ATCC 49558 / DSM 4304 / JCM 9628 / NBRC 100126 / VC-16): apgM1 (O28523), apgM2 (O28847)
- Aster yellows witches'-broom phytoplasma (strain AYWB): gpmI (Q2NJ40)
- Bacillus anthracis: gpmI (Q81X77)
- Bacillus cereus (strain ATCC 10987 / NRS 248): gpmI (Q72XY4)
- Bacillus cereus (strain ATCC 14579 / DSM 31 / CCUG 7414 / JCM 2152 / NBRC 15305 / NCIMB 9373 / NCTC 2599 / NRRL B-3711): gpmI (Q815K7)
- Bacillus cereus (strain ZK / E33L): gpmI (Q631M1)
- Bacillus cytotoxicus (strain DSM 22905 / CIP 110041 / 391-98 / NVH 391-98): gpmI (A7GUR8)
- Bacillus licheniformis (strain ATCC 14580 / DSM 13 / JCM 2505 / CCUG 7422 / NBRC 12200 / NCIMB 9375 / NCTC 10341 / NRRL NRS-1264 / Gibson 46): gpmI (Q65EN1)
- Bacillus pumilus (strain SAFR-032): gpmI (A8FHJ1)
- Bacillus subtilis (strain 168): gpmI (P39773)
- Bacillus thuringiensis (strain Al Hakam): gpmI (A0RKS4)
- Bacillus thuringiensis subsp. konkukian (strain 97-27): gpmI (Q6HBF2)
- Bacillus velezensis (strain DSM 23117 / BGSC 10A6 / LMG 26770 / FZB42) (Bacillus amyloliquefaciens subsp. plantarum): gpmI (A7Z8Y2)
- Bacteroides fragilis (strain ATCC 25285 / DSM 2151 / CCUG 4856 / JCM 11019 / LMG 10263 / NCTC 9343 / Onslow / VPI 2553 / EN-2): gpmI (Q5LIL0)
- Bacteroides fragilis (strain YCH46): gpmI (Q64ZN5)
- Bacteroides thetaiotaomicron (strain ATCC 29148 / DSM 2079 / JCM 5827 / CCUG 10774 / NCTC 10582 / VPI-5482 / E50): gpmI (Q8A287)
- Brugia malayi (Filarial nematode worm): ipgm-1 (Q4VWF8)
- Caenorhabditis elegans: ipgm-1 (G5EFZ1)
- Campylobacter jejuni (strain RM1221): gpmI (Q5HW32)
- Campylobacter jejuni subsp. doylei (strain ATCC BAA-1458 / RM4099 / 269.97): gpmI (A7H4U3)
- Campylobacter jejuni subsp. jejuni serotype O:2 (strain ATCC 700819 / NCTC 11168): gpmI (Q9PI71)
- Campylobacter jejuni subsp. jejuni serotype O:23/36 (strain 81-176): gpmI (A1VYF1)
- Campylobacter jejuni subsp. jejuni serotype O:6 (strain 81116 / NCTC 11828): gpmI (A8FKM1)
- Cellvibrio japonicus (strain Ueda107) (Pseudomonas fluorescens subsp. cellulosa): gpmI (B3PGV8)
- Cereibacter sphaeroides (strain ATCC 17023 / DSM 158 / JCM 6121 / CCUG 31486 / LMG 2827 / NBRC 12203 / NCIMB 8253 / ATH 2.4.1.) (Rhodobacter sphaeroides): gpmI (Q3IZB8)
- Cereibacter sphaeroides (strain ATCC 17025 / ATH 2.4.3) (Rhodobacter sphaeroides): gpmI (A4WWV3)
- Cereibacter sphaeroides (strain ATCC 17029 / ATH 2.4.9) (Rhodobacter sphaeroides): gpmI (A3PMX9)
- Cereibacter sphaeroides (strain KD131 / KCTC 12085) (Rhodobacter sphaeroides): gpmI (B9KN62)
- Chloroflexus aggregans (strain MD-66 / DSM 9485): gpmI (B8GBF7)
- Chloroflexus aurantiacus (strain ATCC 29364 / DSM 637 / Y-400-fl): gpmI (B9LBA2)
- Chloroflexus aurantiacus (strain ATCC 29366 / DSM 635 / J-10-fl): gpmI (A9WJ95)
- Chromobacterium violaceum (strain ATCC 12472 / DSM 30191 / JCM 1249 / CCUG 213 / NBRC 12614 / NCIMB 9131 / NCTC 9757 / MK): gpmI (Q7NSR8)
- Chromohalobacter israelensis (strain ATCC BAA-138 / DSM 3043 / CIP 106854 / NCIMB 13768 / 1H11) (Chromohalobacter salexigens): gpmI (Q1R1J7)
- Clostridioides difficile (strain 630) (Peptoclostridium difficile): gpmI (Q181T7)
- Clostridium acetobutylicum (strain ATCC 824 / DSM 792 / JCM 1419 / IAM 19013 / LMG 5710 / NBRC 13948 / NRRL B-527 / VKM B-1787 / 2291 / W): gpmI (Q97L53)
- Clostridium beijerinckii (strain ATCC 51743 / NCIMB 8052) (Clostridium acetobutylicum): gpmI (A6LR07)
- Clostridium botulinum (strain ATCC 19397 / Type A): gpmI (A7FQN9)
- Clostridium botulinum (strain Langeland / NCTC 10281 / Type F): gpmI (A7G9Y2)
- Clostridium kluyveri (strain ATCC 8527 / DSM 555 / NBRC 12016 / NCIMB 10680 / K1): gpmI (A5N2N6)
- Clostridium novyi (strain NT): gpmI (A0PYP3)
- Clostridium perfringens (strain 13 / Type A): gpmI (Q8XKU2)
- Clostridium perfringens (strain ATCC 13124 / DSM 756 / JCM 1290 / NCIMB 6125 / NCTC 8237 / Type A): gpmI (Q0TQY9)
- Clostridium perfringens (strain SM101 / Type A): gpmI (Q0STD7)
- Clostridium tetani (strain Massachusetts / E88): gpmI (Q898R1)
- Colwellia psychrerythraea (strain 34H / ATCC BAA-681) (Vibrio psychroerythus): gpmI (Q47VY2)
- Coxiella burnetii (strain Dugway 5J108-111): gpmI (A9KF70)
- Coxiella burnetii (strain RSA 331 / Henzerling II): gpmI (A9N970)
- Coxiella burnetii (strain RSA 493 / Nine Mile phase I): gpmI (Q83BH2)
- Cronobacter sakazakii (strain ATCC BAA-894) (Enterobacter sakazakii): gpmI (A7MID1)
- Cyanothece sp. (strain PCC 7425 / ATCC 29141): gpmI (B8HVP2)
- Deinococcus geothermalis (strain DSM 11300 / CIP 105573 / AG-3a): apgM (Q1IW58)
- Deinococcus radiodurans (strain ATCC 13939 / DSM 20539 / JCM 16871 / CCUG 27074 / LMG 4051 / NBRC 15346 / NCIMB 9279 / VKM B-1422 / R1): apgM (Q9RSA0)
- Desulforudis audaxviator (strain MP104C): gpmI (B1I0X9)
- Dinoroseobacter shibae (strain DSM 16493 / NCIMB 14021 / DFL 12): gpmI (A8LKJ5)
- Ectopseudomonas mendocina (strain ymp) (Pseudomonas mendocina): gpmI (A4Y077)
- Ehrlichia canis (strain Jake): gpmI (Q3YRU6)
- Ehrlichia chaffeensis (strain ATCC CRL-10679 / Arkansas): gpmI (Q2GGW3)
- Ehrlichia ruminantium (strain Gardel): gpmI (Q5FFL8)
- Ehrlichia ruminantium (strain Welgevonden): gpmI (Q5HB16)
- Enterobacter sp. (strain 638): gpmI (A4W533)
- Escherichia coli (strain ATCC 8739 / DSM 1576 / NBRC 3972 / NCIMB 8545 / WDCM 00012 / Crooks): gpmI (B1IZH8)
- Escherichia coli (strain K12): gpmI (P37689)
- Escherichia coli O139:H28 (strain E24377A / ETEC): gpmI (A7ZTG6)
- Escherichia coli O157:H7: gpmI (Q8XDE9)
- Escherichia coli O1:K1 / APEC: gpmI (A1AHE9)
- Escherichia coli O6:H1 (strain CFT073 / ATCC 700928 / UPEC): gpmI (Q8FCA6)
- Escherichia coli O6:K15:H31 (strain 536 / UPEC): gpmI (Q0TBJ4)
- Escherichia coli O9:H4 (strain HS): gpmI (A8A677)
- Flavobacterium johnsoniae (strain ATCC 17061 / DSM 2064 / JCM 8514 / BCRC 14874 / CCUG 350202 / NBRC 14942 / NCIMB 11054 / UW101) (Cytophaga johnsonae): gpmI (A5FJ26)
- Flavobacterium psychrophilum (strain ATCC 49511 / DSM 21280 / CIP 103535 / JIP02/86): gpmI (A6H1H2)
- Francisella philomiragia subsp. philomiragia (strain ATCC 25017 / CCUG 19701 / FSC 153 / O#319-036): gpmI (B0TYM8)
- Francisella tularensis subsp. holarctica (strain FTNF002-00 / FTA): gpmI (A7NDJ7)
- Francisella tularensis subsp. holarctica (strain LVS): gpmI (Q2A2B1)
- Francisella tularensis subsp. holarctica (strain OSU18): gpmI (Q0BKX8)
- Francisella tularensis subsp. novicida (strain ATCC 15482 / CCUG 33449 / U112): gpmI (A0Q5M6)
- Francisella tularensis subsp. tularensis (strain FSC 198): gpmI (Q14GR4)
- Francisella tularensis subsp. tularensis (strain SCHU S4 / Schu 4): gpmI (Q5NFB1)
- Francisella tularensis subsp. tularensis (strain WY96-3418): gpmI (A4IZ68)
- Geobacillus kaustophilus (strain HTA426): gpmI (Q5KVE6)
- Geobacillus stearothermophilus (Bacillus stearothermophilus): gpmI (Q9X519)
- Geobacillus thermodenitrificans (strain NG80-2): gpmI (A4ISP5)
- Geobacter sulfurreducens (strain ATCC 51573 / DSM 12127 / PCA): apgM (Q74C57), gpmI (Q747Q8)
- Gloeobacter violaceus (strain ATCC 29082 / PCC 7421): gpmI (Q7NMK9)
- Gloeothece citriformis (strain PCC 7424) (Cyanothece sp. (strain PCC 7424)): gpmI (B7KGG1)
- Gluconobacter oxydans (strain 621H) (Gluconobacter suboxydans): gpmI (Q5FU33)
- Gracilaria tenuistipitata var. liui (Red alga): gpmI (Q6B8L5)
- Hahella chejuensis (strain KCTC 2396): gpmI (Q2SMA7)
- Halalkalibacterium halodurans (strain ATCC BAA-125 / DSM 18197 / FERM 7344 / JCM 9153 / C-125) (Bacillus halodurans): gpmI (Q9K716)
- Haloarcula marismortui (strain ATCC 43049 / DSM 3752 / JCM 8966 / VKM B-1809) (Halobacterium marismortui): gpmI (Q5UXB9)
- Halobacterium salinarum (strain ATCC 700922 / JCM 11081 / NRC-1) (Halobacterium halobium): gpmI (Q9HNY7)
- Haloquadratum walsbyi (strain DSM 16790 / HBSQ001): gpmI (Q18GK9)
- Halothermothrix orenii (strain H 168 / OCM 544 / DSM 9562): gpmI (B8CYG0)
- Helicobacter acinonychis (strain Sheeba): gpmI (Q17X03)
- Helicobacter hepaticus (strain ATCC 51449 / 3B1): gpmI (Q7VGZ8)
- Helicobacter pylori (strain ATCC 700392 / 26695) (Campylobacter pylori): gpmI (P56196)
- Helicobacter pylori (strain HPAG1): gpmI (Q1CSQ0)
- Helicobacter pylori (strain J99 / ATCC 700824) (Campylobacter pylori J99): gpmI (Q9ZKM7)
- Herpetosiphon aurantiacus (strain ATCC 23779 / DSM 785 / 114-95): gpmI (A9AYE8)
- Hydrogenovibrio crunogenus (strain DSM 25203 / XCL-2) (Thiomicrospira crunogena): gpmI (Q31E77)
- Idiomarina loihiensis (strain ATCC BAA-735 / DSM 15497 / L2-TR): gpmI (Q5QZA9)
- Ignicoccus hospitalis (strain KIN4/I / DSM 18386 / JCM 14125): apgM (A8AC98)
- Koribacter versatilis (strain Ellin345): gpmI (Q1ISS4)
- Lachnoclostridium phytofermentans (strain ATCC 700394 / DSM 18823 / ISDg) (Clostridium phytofermentans): gpmI (A9KPF4)
- Laribacter hongkongensis (strain HLHK9): gpmI (C1DDB1)
- Lawsonia intracellularis (strain PHE/MN1-00): gpmI (Q1MPK8)
- Legionella pneumophila (strain Corby): gpmI (A5IH96)
- Legionella pneumophila (strain Lens): gpmI (Q5WZ43)
- Legionella pneumophila (strain Paris): gpmI (Q5X7P2)
- Legionella pneumophila subsp. pneumophila (strain Philadelphia 1 / ATCC 33152 / DSM 7513): gpmI (Q5ZY71)
- Leptospira interrogans serogroup Icterohaemorrhagiae serovar Lai (strain 56601): gpmI (P59173)
- Leptospira interrogans serogroup Icterohaemorrhagiae serovar copenhageni (strain Fiocruz L1-130): gpmI (Q72VB8)
- Listeria innocua serovar 6a (strain ATCC BAA-680 / CLIP 11262): gpmI (Q928I2)
- Listeria monocytogenes serotype 4b (strain F2365): gpmI (Q71WX0)
- Listeria monocytogenes serovar 1/2a (strain ATCC BAA-679 / EGD-e): gpmI (Q8Y4I4)
- Listeria welshimeri serovar 6b (strain ATCC 35897 / DSM 20650 / CCUG 15529 / CIP 8149 / NCTC 11857 / SLCC 5334 / V8): gpmI (A0ALE0)
- Magnetococcus marinus (strain ATCC BAA-1437 / JCM 17883 / MC-1): gpmI (A0LDF3)
- Malacoplasma penetrans (strain HF-2) (Mycoplasma penetrans): gpmI (Q8EW33)
- Mesembryanthemum crystallinum (Common ice plant) (Cryophytum crystallinum): PGM1 (Q42908)
- Mesomycoplasma hyopneumoniae (strain 232) (Mycoplasma hyopneumoniae): gpmI (Q5ZZU2)
- Mesomycoplasma hyopneumoniae (strain 7448) (Mycoplasma hyopneumoniae): gpmI (Q4A7D1)
- Mesomycoplasma hyopneumoniae (strain J / ATCC 25934 / NCTC 10110) (Mycoplasma hyopneumoniae): gpmI (Q4A992)
- Mesoplasma florum (strain ATCC 33453 / NBRC 100688 / NCTC 11704 / L1) (Acholeplasma florum): gpmI (Q6F0W3)
- Metallosphaera sedula (strain ATCC 51363 / DSM 5348 / JCM 9185 / NBRC 15509 / TH2): apgM (A4YIX4)
- Metamycoplasma hominis (strain ATCC 23114 / DSM 25592 / NBRC 14850 / NCTC 10111 / PG21) (Mycoplasma hominis): gpmI (Q6Y8Q8)
- Methanobrevibacter smithii (strain ATCC 35061 / DSM 861 / OCM 144 / PS): apgM (A5UKY4)
- Methanocaldococcus jannaschii (strain ATCC 43067 / DSM 2661 / JAL-1 / JCM 10045 / NBRC 100440) (Methanococcus jannaschii): apgM1 (Q59007), apgM2 (Q60326)
- Methanococcoides burtonii (strain DSM 6242 / NBRC 107633 / OCM 468 / ACE-M): apgM (Q12UL5), gpmI (Q12UT0)
- Methanococcus aeolicus (strain ATCC BAA-1280 / DSM 17508 / OCM 812 / Nankai-3): apgM (A6UTF2)
- Methanococcus maripaludis (strain C5 / ATCC BAA-1333): apgM (A4FW85)
- Methanococcus maripaludis (strain C6 / ATCC BAA-1332): apgM (A9A9M4)
- Methanococcus maripaludis (strain C7 / ATCC BAA-1331): apgM (A6VH25)
- Methanococcus maripaludis (strain DSM 14266 / JCM 13030 / NBRC 101832 / S2 / LL): apgM (Q6LXB3)
- Methanococcus vannielii (strain ATCC 35089 / DSM 1224 / JCM 13029 / OCM 148 / SB): apgM (A6UQ84)
- Methanocorpusculum labreanum (strain ATCC 43576 / DSM 4855 / Z): apgM (A2SR62)
- Methanoculleus marisnigri (strain ATCC 35101 / DSM 1498 / JR1): apgM (A3CSK8)
- Methanopyrus kandleri (strain AV19 / DSM 6324 / JCM 9639 / NBRC 100938): apgM (P58813)
- Methanosarcina acetivorans (strain ATCC 35395 / DSM 2834 / JCM 12185 / C2A): apgM (P58812), gpmI1 (Q8TMI6), gpmI2 (Q8TIY2)
- Methanosarcina barkeri (strain Fusaro / DSM 804): apgM (Q46E58), gpmI1 (Q46D52), gpmI2 (Q46AE4)
- Methanosarcina mazei (strain ATCC BAA-159 / DSM 3647 / Goe1 / Go1 / JCM 11833 / OCM 88) (Methanosarcina frisia): apgM (Q8PX04), gpmI (Q8PYF8)
- Methanosphaera stadtmanae (strain ATCC 43021 / DSM 3091 / JCM 11832 / MCB-3): apgM (Q2NES7)
- Methanosphaerula palustris (strain ATCC BAA-1556 / DSM 19958 / E1-9c): apgM (B8GFN7)
- Methanothermobacter thermautotrophicus (strain ATCC 29096 / DSM 1053 / JCM 10044 / NBRC 100330 / Delta H) (Methanobacterium thermoautotrophicum): apgM1 (O27628), apgM2 (O26518)
- Methanothrix thermoacetophila (strain DSM 6194 / JCM 14653 / NBRC 101360 / PT) (Methanosaeta thermophila): apgM (A0B6L2)
- Methylobacillus flagellatus (strain ATCC 51484 / DSM 6875 / VKM B-1610 / KT): gpmI (Q1GZ82)
- Microcystis aeruginosa (strain NIES-843 / IAM M-2473): gpmI (B0JLN5)
- Moorella thermoacetica (strain ATCC 39073 / JCM 9320): gpmI (Q2RLT9)
- Mycobacterium tuberculosis (strain ATCC 25618 / H37Rv): PE_PGRS11 (Q79FW5)
- Mycoplasma capricolum subsp. capricolum (strain California kid / ATCC 27343 / NCTC 10154): gpmI (Q49006)
- Mycoplasma mobile (strain ATCC 43663 / 163K / NCTC 11711) (Mesomycoplasma mobile): gpmI (Q6KHV9)
- Mycoplasma mycoides subsp. mycoides SC (strain CCUG 32753 / NCTC 10114 / PG1): gpmI (Q6MSF0)
- Mycoplasmoides gallisepticum (strain R(low / passage 15 / clone 2)) (Mycoplasma gallisepticum): gpmI (Q7NAQ5)
- Mycoplasmoides genitalium (strain ATCC 33530 / DSM 19775 / NCTC 10195 / G37) (Mycoplasma genitalium): gpmI (P47669)
- Mycoplasmoides pneumoniae (strain ATCC 29342 / M129 / Subtype 1) (Mycoplasma pneumoniae): gpmI (P75167)
- Mycoplasmopsis pulmonis (strain UAB CTIP) (Mycoplasma pulmonis): gpmI (Q98QA7)
- Mycoplasmopsis synoviae (strain 53) (Mycoplasma synoviae): gpmI (Q4A5A8)
- Myxococcus xanthus (strain DK1622): gpmI (Q1DCX8)
- Natronomonas pharaonis (strain ATCC 35678 / DSM 2160 / CIP 103997 / JCM 8858 / NBRC 14720 / NCIMB 2260 / Gabara) (Halobacterium pharaonis): gpmI (Q3IS17)
- Nicotiana tabacum (Common tobacco): P35494
- Nitratidesulfovibrio vulgaris (strain ATCC 29579 / DSM 644 / CCUG 34227 / NCIMB 8303 / VKM B-1760 / Hildenborough) (Desulfovibrio vulgaris): gpmI (Q72BL6)
- Nitrosococcus oceani (strain ATCC 19707 / BCRC 17464 / JCM 30415 / NCIMB 11848 / C-107): gpmI (Q3JF23)
- Nostoc punctiforme (strain ATCC 29133 / PCC 73102): gpmI (B2ITL6)
- Nostoc sp. (strain PCC 7120 / SAG 25.82 / UTEX 2576): gpmI (Q8YPL2)
- Oceanobacillus iheyensis (strain DSM 14371 / CIP 107618 / JCM 11309 / KCTC 3954 / HTE831): gpmI (P59174)
- Onchocerca volvulus: ipgm-1 (I6LDA6)
- Onion yellows phytoplasma (strain OY-M): gpmI (Q6YQT8)
- Parabacteroides distasonis (strain ATCC 8503 / DSM 20701 / CIP 104284 / JCM 5825 / NCTC 11152): gpmI (A6LFB1)
- Paracoccus denitrificans (strain Pd 1222): gpmI (A1B4Z9)
- Parasynechococcus marenigrum (strain WH8102): gpmI (Q7U8U2)
- Phocaeicola vulgatus (strain ATCC 8482 / DSM 1447 / JCM 5826 / CCUG 4940 / NBRC 14291 / NCTC 11154) (Bacteroides vulgatus): gpmI (A6L050)
- Photobacterium profundum (strain SS9): gpmI (Q6LVL2)
- Picosynechococcus sp. (strain ATCC 27264 / PCC 7002 / PR-6) (Agmenellum quadruplicatum): gpmI (B1XJ47)
- Picrophilus torridus (strain ATCC 700027 / DSM 9790 / JCM 10055 / NBRC 100828 / KAW 2/3): apgM (Q6KZJ6)
- Porphyra purpurea (Red seaweed) (Ulva purpurea): gpmI (P51379)
- Priestia megaterium (strain ATCC 12872 / QMB1551) (Bacillus megaterium): gpmI (D5DVF4)
- Priestia megaterium (strain DSM 319 / IMG 1521) (Bacillus megaterium): gpmI (D5DNA8)
- Prochlorococcus marinus (strain MIT 9303): gpmI (A2C700)
- Prochlorococcus marinus (strain MIT 9313): gpmI (Q7V5U5)
- Prochlorococcus marinus (strain NATL1A): gpmI (A2C4I0)
- Prochlorococcus marinus (strain NATL2A): gpmI (Q46J72)
- Prochlorococcus marinus (strain SARG / CCMP1375 / SS120): gpmI (Q7VA78)
- Prochlorococcus marinus subsp. pastoris (strain CCMP1986 / NIES-2087 / MED4): gpmI (Q7V051)
- Prunus dulcis (Almond) (Amygdalus dulcis): O24246
- Pseudoalteromonas atlantica (strain T6c / ATCC BAA-1087): gpmI (Q15PS5)
- Pseudoalteromonas translucida (strain TAC 125): gpmI (Q3IIE4)
- Pseudomonas aeruginosa (strain ATCC 15692 / DSM 22644 / CIP 104116 / JCM 14847 / LMG 12228 / 1C / PRS 101 / PAO1): gpmI (Q9HU53)
- Pseudomonas aeruginosa (strain UCBPP-PA14): gpmI (Q02EN5)
- Pseudomonas entomophila (strain DSM 28517 / CCUG 61470 / CECT 7985 / L48): gpmI (Q1IG62)
- Pseudomonas fluorescens (strain ATCC BAA-477 / NRRL B-23932 / Pf-5): gpmI (Q4KJR8)
- Pseudomonas fluorescens (strain Pf0-1): gpmI (Q3KJH9)
- Pseudomonas paraeruginosa (strain DSM 24068 / PA7) (Pseudomonas aeruginosa (strain PA7)): gpmI (A6VDP9)
- Pseudomonas putida (strain ATCC 47054 / DSM 6125 / CFBP 8728 / NCIMB 11950 / KT2440): gpmI (Q88CX4)
- Pseudomonas putida (strain ATCC 700007 / DSM 6899 / JCM 31910 / BCRC 17059 / LMG 24140 / F1): gpmI (A5WA89)
- Pseudomonas putida (strain GB-1): gpmI (B0KN11)
- Pseudomonas savastanoi pv. phaseolicola (strain 1448A / Race 6) (Pseudomonas syringae pv. phaseolicola (strain 1448A / Race 6)): gpmI (Q48C87)
- Pseudomonas syringae pv. syringae (strain B728a): gpmI (Q4ZLR0)
- Pseudomonas syringae pv. tomato (strain ATCC BAA-871 / DC3000): gpmI (P52832)
- Psychrobacter arcticus (strain DSM 17307 / VKM B-2377 / 273-4): gpmI (Q4FTU8)
- Psychromonas ingrahamii (strain DSM 17664 / CCUG 51855 / 37): gpmI (A1SZI3)
- Pyrobaculum aerophilum (strain ATCC 51768 / DSM 7523 / JCM 9630 / CIP 104966 / NBRC 100827 / IM2): apgM (Q8ZVE4)
- Pyrobaculum arsenaticum (strain DSM 13514 / JCM 11321 / PZ6): apgM (A4WL27)
- Pyrobaculum calidifontis (strain DSM 21063 / JCM 11548 / VA1): apgM (A3MWR8)
- Pyrobaculum islandicum (strain DSM 4184 / JCM 9189 / GEO3): apgM (A1RTD5)
- Pyrobaculum neutrophilum (strain DSM 2338 / JCM 9278 / NBRC 100436 / V24Sta) (Thermoproteus neutrophilus): apgM (B1Y9H0)
- Pyrococcus abyssi (strain GE5 / Orsay): apgM (Q9V2M6)
- Pyrococcus furiosus (strain ATCC 43587 / DSM 3638 / JCM 8422 / Vc1): apgM (P58814)
- Pyrococcus horikoshii (strain ATCC 700860 / DSM 12428 / JCM 9974 / NBRC 100139 / OT-3): apgM (O57742)
- Pyropia yezoensis (Susabi-nori) (Porphyra yezoensis): gpmI (Q1XDA8)
- Rhodopirellula baltica (strain DSM 10527 / NCIMB 13988 / SH1): gpmI (Q7UFG7)
- Rhodopseudomonas palustris (strain ATCC BAA-98 / CGA009): gpmI (Q6NCX7)
- Ricinus communis (Castor bean): P35493
- Rippkaea orientalis (strain PCC 8801 / RF-1) (Cyanothece sp. (strain PCC 8801)): gpmI (B7K189)
- Roseobacter denitrificans (strain ATCC 33942 / OCh 114) (Erythrobacter sp. (strain OCh 114)) (Roseobacter denitrificans): gpmI (Q16D84)
- Ruegeria pomeroyi (strain ATCC 700808 / DSM 15171 / DSS-3) (Silicibacter pomeroyi): gpmI (Q5LLW1)
- Ruegeria sp. (strain TM1040) (Silicibacter sp.): gpmI (Q1GCX7)
- Ruthia magnifica subsp. Calyptogena magnifica: gpmI (A1AXW7)
- Saccharolobus islandicus (strain L.S.2.15 / Lassen #1) (Sulfolobus islandicus): apgM (C3MQZ8)
- Saccharolobus islandicus (strain M.14.25 / Kamchatka #1) (Sulfolobus islandicus): apgM (C3MWY6)
- Saccharolobus islandicus (strain M.16.27) (Sulfolobus islandicus): apgM (C3MZ46)
- Saccharolobus islandicus (strain M.16.4 / Kamchatka #3) (Sulfolobus islandicus): apgM (C4KIC4)
- Saccharolobus islandicus (strain Y.G.57.14 / Yellowstone #1) (Sulfolobus islandicus): apgM (C3N766)
- Saccharolobus islandicus (strain Y.N.15.51 / Yellowstone #2) (Sulfolobus islandicus): apgM (C3NGG9)
- Saccharolobus solfataricus (strain ATCC 35092 / DSM 1617 / JCM 11322 / P2) (Sulfolobus solfataricus): apgM (Q980A0)
- Saccharophagus degradans (strain 2-40 / ATCC 43961 / DSM 17024): gpmI (Q21NH1)
- Salinibacter ruber (strain DSM 13855 / M31): gpmI (Q2S026)
- Salmonella choleraesuis (strain SC-B67): gpmI (Q57IC9)
- Salmonella paratyphi A (strain ATCC 9150 / SARB42): gpmI (Q5PBZ2)
- Salmonella paratyphi B (strain ATCC BAA-1250 / SPB7): gpmI (A9MVK6)
- Salmonella typhi: gpmI (Q8Z2F0)
- Salmonella typhimurium (strain LT2 / SGSC1412 / ATCC 700720): gpmI (Q8ZL56)
- Serratia proteamaculans (strain 568): gpmI (A8GLC2)
- Shewanella amazonensis (strain ATCC BAA-1098 / SB2B): gpmI (A1S1L6)
- Shewanella baltica (strain OS155 / ATCC BAA-1091): gpmI (A3DAN0)
- Shewanella baltica (strain OS185): gpmI (A6WHC7)
- Shewanella baltica (strain OS195): gpmI (A9KUB8)
- Shewanella denitrificans (strain OS217 / ATCC BAA-1090 / DSM 15013): gpmI (Q12HV5)
- Shewanella frigidimarina (strain NCIMB 400): gpmI (Q07VW8)
- Shewanella halifaxensis (strain HAW-EB4): gpmI (B0TLE6)
- Shewanella loihica (strain ATCC BAA-1088 / PV-4): gpmI (A3QJM4)
- Shewanella oneidensis (strain ATCC 700550 / JCM 31522 / CIP 106686 / LMG 19005 / NCIMB 14063 / MR-1): gpmI (P59175)
- Shewanella pealeana (strain ATCC 700345 / ANG-SQ1): gpmI (A8HAE0)
- Shewanella putrefaciens (strain CN-32 / ATCC BAA-453): gpmI (A4Y1E3)
- Shewanella sediminis (strain HAW-EB3): gpmI (A8G1U9)
- Shewanella sp. (strain ANA-3): gpmI (A0KR77)
- Shewanella sp. (strain MR-4): gpmI (Q0HP91)
- Shewanella sp. (strain MR-7): gpmI (Q0I0Q6)
- Shewanella sp. (strain W3-18-1): gpmI (A1RQ95)
- Shigella boydii serotype 4 (strain Sb227): gpmI (Q31V09)
- Shigella dysenteriae serotype 1 (strain Sd197): gpmI (Q329P2)
- Shigella flexneri: gpmI (P59176)
- Shigella sonnei (strain Ss046): gpmI (Q3YVX7)
- Shouchella clausii (strain KSM-K16) (Alkalihalobacillus clausii): gpmI (Q5WDK8)
- Staphylococcus aureus (strain COL): gpmI (Q5HHP2)
- Staphylococcus aureus (strain MRSA252): gpmI (Q6GIL5)
- Staphylococcus aureus (strain MSSA476): gpmI (Q6GB55)
- Staphylococcus aureus (strain MW2): gpmI (Q8NXL5)
- Staphylococcus aureus (strain Mu50 / ATCC 700699): gpmI (P64269)
- Staphylococcus aureus (strain N315): gpmI (P64270)
- Staphylococcus epidermidis (strain ATCC 12228 / FDA PCI 1200): gpmI (Q8CPY4)
- Staphylococcus epidermidis (strain ATCC 35984 / DSM 28319 / BCRC 17069 / CCUG 31568 / BM 3577 / RP62A): gpmI (Q5HQV1)
- Staphylococcus haemolyticus (strain JCSC1435): gpmI (Q4L4K6)
- Staphylococcus saprophyticus subsp. saprophyticus (strain ATCC 15305 / DSM 20229 / NCIMB 8711 / NCTC 7292 / S-41): gpmI (Q49W02)
- Streptomyces coelicolor (strain ATCC BAA-471 / A3(2) / M145): gpmI (Q9L214)
- Sulfolobus acidocaldarius (strain ATCC 33909 / DSM 639 / JCM 8929 / NBRC 15157 / NCIMB 11770): apgM (Q4JAH5)
- Sulfurimonas denitrificans (strain ATCC 33889 / DSM 1251) (Thiomicrospira denitrificans (strain ATCC 33889 / DSM 1251)): gpmI (Q30Q40)
- Sulfurisphaera tokodaii (strain DSM 16993 / JCM 10545 / NBRC 100140 / 7) (Sulfolobus tokodaii): apgM (Q975P3)
- Symbiobacterium thermophilum (strain DSM 24528 / JCM 14929 / IAM 14863 / T): gpmI (Q67SW0)
- Synechococcus elongatus (strain ATCC 33912 / PCC 7942 / FACHB-805) (Anacystis nidulans R2): gpmI (Q31R18)
- Synechococcus sp. (strain ATCC 27144 / PCC 6301 / SAUG 1402/1) (Anacystis nidulans): gpmI (Q5N381)
- Synechococcus sp. (strain JA-2-3B'a(2-13)) (Cyanobacteria bacterium Yellowstone B-Prime): gpmI (Q2JIE9)
- Synechococcus sp. (strain JA-3-3Ab) (Cyanobacteria bacterium Yellowstone A-Prime): gpmI (Q2JSV1)
- Synechocystis sp. (strain ATCC 27184 / PCC 6803 / Kazusa): gpmI (P74507)
- Syntrophotalea carbinolica (strain DSM 2380 / NBRC 103641 / GraBd1) (Pelobacter carbinolicus): gpmI (Q3A1E5)
- Thermococcus gammatolerans (strain DSM 15229 / JCM 11827 / EJ3): apgM (C5A4S1)
- Thermococcus kodakarensis (strain ATCC BAA-918 / JCM 12380 / KOD1) (Pyrococcus kodakaraensis (strain KOD1)): apgM (Q5JI21)
- Thermomicrobium roseum (strain ATCC 27502 / DSM 5159 / P-2): gpmI (B9KYT9)
- Thermoplasma acidophilum (strain ATCC 25905 / DSM 1728 / JCM 9062 / NBRC 15155 / AMRC-C165): apgM (Q9HL27)
- Thermoplasma volcanium (strain ATCC 51530 / DSM 4299 / JCM 9571 / NBRC 15438 / GSS1): apgM (Q979H8)
- Thermosipho africanus (strain TCF52B): apgM (B7IDT4)
- Thermosipho melanesiensis (strain DSM 12029 / CIP 104789 / BI429): apgM (A6LMV5)
- Thermosynechococcus vestitus (strain NIES-2133 / IAM M-273 / BP-1): gpmI (P59177)
- Thermotoga maritima (strain ATCC 43589 / DSM 3109 / JCM 10099 / NBRC 100826 / MSB8): apgM (Q9X295)
- Thermotoga neapolitana (strain ATCC 49049 / DSM 4359 / NBRC 107923 / NS-E): apgM (B9K857)
- Thermotoga petrophila (strain ATCC BAA-488 / DSM 13995 / JCM 10881 / RKU-1): apgM (A5ILK6)
- Thermotoga sp. (strain RQ2): apgM (B1LAP9)
- Thermus thermophilus (strain ATCC 27634 / DSM 579 / HB8): apgM (Q5SM27)
- Thermus thermophilus (strain ATCC BAA-163 / DSM 7039 / HB27): apgM (Q72GG0)
- Thiobacillus denitrificans (strain ATCC 25259 / T1): gpmI (Q3SGA3)
- Tomato big bud phytoplasma: gpmI (Q8L2S1)
- Trichodesmium erythraeum (strain IMS101): gpmI (Q117D6)
- Trichormus variabilis (strain ATCC 29413 / PCC 7937) (Anabaena variabilis): gpmI (Q3MF89)
- Trypanosoma brucei brucei (strain 927/4 GUTat10.1): PGAM (Q38AH1)
- Ureaplasma parvum serovar 3 (strain ATCC 27815 / 27 / NCTC 11736): gpmI (B1AIH0)
- Ureaplasma parvum serovar 3 (strain ATCC 700970): gpmI (Q9PQW1)
- Ureaplasma urealyticum serovar 10 (strain ATCC 33699 / Western): gpmI (B5ZAY8)
- Vesicomyosocius okutanii subsp. Calyptogena okutanii (strain HA): gpmI (A5CVF0)
- Vibrio atlanticus (strain LGP32) (Vibrio splendidus (strain Mel32)): gpmI (B7VHQ4)
- Vibrio campbellii (strain ATCC BAA-1116): gpmI (A7MX70)
- Vibrio cholerae serotype O1 (strain ATCC 39315 / El Tor Inaba N16961): gpmI (Q9KV22)
- Vibrio cholerae serotype O1 (strain ATCC 39541 / Classical Ogawa 395 / O395): gpmI (A5F3N4)
- Vibrio cholerae serotype O1 (strain M66-2): gpmI (C3LR68)
- Vibrio parahaemolyticus serotype O3:K6 (strain RIMD 2210633): gpmI (Q87KZ5)
- Vibrio vulnificus (strain CMCP6): gpmI (Q8DCW1)
- Vibrio vulnificus (strain YJ016): gpmI (Q7MGZ2)
- Wolbachia pipientis wMel: gpmI (Q73GR4)
- Wolbachia sp. subsp. Brugia malayi (strain TRS): gpmI (Q5GSN3)
- Wolinella succinogenes (strain ATCC 29543 / DSM 1740 / CCUG 13145 / JCM 31913 / LMG 7466 / NCTC 11488 / FDC 602W) (Vibrio succinogenes): gpmI (Q7M7W9)
- Yersinia enterocolitica serotype O:8 / biotype 1B (strain NCTC 13174 / 8081): gpmI (A1JHY1)
- Yersinia pestis: gpmI (Q8ZJN0)
- Yersinia pestis (strain Pestoides F): gpmI (A4TSC2)
- Yersinia pestis bv. Antiqua (strain Antiqua): gpmI (Q1C282)
- Yersinia pestis bv. Antiqua (strain Nepal516): gpmI (Q1CD17)
- Yersinia pseudotuberculosis serotype I (strain IP32953): gpmI (Q66GC2)
- Yersinia pseudotuberculosis serotype O:1b (strain IP 31758): gpmI (A7FCU8)
- Zea mays (Maize): P30792
